Fenuron (cpd08090) in ModelSEED biochemistry

formula C9H12N2O, charge 0, mass 164.0; SMILES CN(C)C(=O)Nc1ccccc1; InChIKey XXOYNJXVWVNOOJ-UHFFFAOYSA-N

Synonyms: 1,1-dimethyl-3-phenylurea; 1-phenyl-3,3-dimethylurea; 3-phenyl-1,1-dimethylurea; N,N-dimethyl-N'-phenylurea; Amicure UR; Croptex Chrome; Croptex Ruby; Dibar

KEGG C11224; MetaCyc CPD-23258; ChEBI 5013

Consumed in:
- O2 + 2 H+ + Fenuron + 2 reduced [2Fe-2S]-[ferredoxin] <=> H2O + Formaldehyde + 1-methyl-3-phenylurea + 2 oxidized [2Fe-2S]-[ferredoxin] (rxn55949)
- H2O + H+ + Fenuron => CO2 + Aniline + (CH3)2NH (rxn57112)
- O2 + 2 H+ + Fenuron + 2 Reduced-ferredoxins <=> H2O + Formaldehyde + 2 Oxidized-ferredoxins + 1-methyl-3-phenylurea (rxn57271)